Organism: Saccharomyces cerevisiae S288C
EC: 1.1.1.101, 3.1.1.3
Location: Lipid droplet. Endoplasmic reticulum
General function: Involved in oxidoreductase activity
Specific function: Can convert acyl and alkyl dihydroxyacetone-phosphate (DHAP) into glycerolipids and ether lipids, respectively. Required for the biosynthesis of phosphatidic acid via the DHAP pathway, where it reduces 1-acyl DHAP to lysophosphatidic acid (LPA). Required for spore germination

## Pathways
Ether lipid metabolism (PW002492); Glycerol metabolism (PW002407); Glycerophospholipid metabolism (PW002493); Ether lipid metabolism (ec00565); Glycerophospholipid metabolism (ec00564)

## Reactions
1-oleoyl-2-lyso-glycerone phosphate + hydron + NADPH => 1-oleyl-2-lyso-phosphatidate + NADP
1-palmitoylglycerone 3-phosphate + NADPH + hydron => PA(16:0/0:0) + NADP

## Metabolites
1-palmitoylglycerone 3-phosphate; LPA(16:0/0:0); NADPH; NADP; hydron; PA(16:0/0:0); 1-oleyl-2-lyso-phosphatidate; 1-oleoyl-2-lyso-glycerone phosphate

## Gene Ontology
Function: binding; oxidoreductase activity; catalytic activity
Process: oxidation reduction; metabolic process

## References
PMID 9169870, PMID 1512203, PMID 10515935, PMID 10617610, PMID 14562095, PMID 14562106, PMID 18407956

Protein: NADPH-dependent 1-acyldihydroxyacetone phosphate reductase (AYR1, YIL124W, UniProt P40471); also called ADR, 1-acyl DHAP reductase, Acyl/alkyl DHAP reductase, Acylglycerone-phosphate reductase